MNXR167201: reaction in the MetaNetX namespace

Reaction: tetracosanoyl-CoA + heptadecasphing-4-enine = N-tetracosanoyl-heptadecasphing-4-enine + H(+) + CoA
Mass and charge balanced.
Compounds:
- tetracosanoyl-CoA (MNXM1104012; chebi:65052), C45H78N7O17P3S, charge -4, SMILES CCCCCCCCCCCCCCCCCCCCCCCC(=O)SCCNC(=O)CCNC(=O)[C@H](O)C(C)(C)COP(=O)([O-])OP(=O)([O-])OC[C@H]1O[C@@H](N2C=NC3=C2N=CN=C3N)[C@H](O)[C@@H]1OP(=O)([O-])[O-]
- heptadecasphing-4-enine (MNXM45087; chebi:74166), C17H36NO2, charge 1, SMILES CCCCCCCCCCCC/C=C/[C@@H](O)[C@@H]([NH3+])CO
- N-tetracosanoyl-heptadecasphing-4-enine (MNXM147215; chebi:74167), C41H81NO3, charge 0, SMILES CCCCCCCCCCCC/C=C/[C@@H](O)[C@H](CO)NC(=O)CCCCCCCCCCCCCCCCCCCCCCC
- H(+) (MNXM1; mnx:PROTON), H, charge 1, SMILES [H+]
- CoA (MNXM727276; chebi:57287), C21H32N7O16P3S, charge -4, SMILES CC(C)(COP(=O)([O-])OP(=O)([O-])OC[C@H]1O[C@@H](N2C=NC3=C2N=CN=C3N)[C@H](O)[C@@H]1OP(=O)([O-])[O-])[C@@H](O)C(=O)NCCC(=O)NCCS

The same reaction in each source database:
- Rhea 36739: heptadecasphing-4-enine + tetracosanoyl-CoA = N-tetracosanoyl-heptadecasphing-4-enine + CoA + H(+)
